COS12 (SGD:S000003232)
Organism: Saccharomyces cerevisiae S288C
Type: Gene Ontology causal activity model

Annotated activities:
- COS12 has no recorded molecular function [GO_REF:0000015]
- COS12 acts in protein transport to vacuole involved in ubiquitin-dependent protein catabolic process via the multivesicular body sorting pathway [PMID 25942624]
Other statements:
- COS12 (located in endosome) [PMID 25942624]
- COS12 (located in fungal-type vacuole) [PMID 26928762]